Curated chemical-gene interactions, Comparative Toxicogenomics Database
Organism: Oryctolagus cuniculus

The compound results in decreased activity of protein:
- ACHE (PMID 10473783)

Interactions in context:
- pralidoxime inhibits the reaction [the compound results in decreased activity of ACHE protein] (PMID 10473783)

Compound: Methyl Parathion (MeSH D008743)
